Nanoparticles and their administration routes for ND therapeutics
Nanoparticles: a new frontier in neurodegenerative disease therapy. Vipin Kumar, et al. Front Med Technol. 2025 Nov 20;7(NA). PMC12675484, F4

Nanoparticles and their administration routes for ND therapeutics. The diagram illustrates the type of nanoparticles and their possible administration pathway, which includes skin, nasal cavity, and the vascular and gastrointestinal systems, for delivery into the central nervous system. Upon crossing the blood-brain barrier, nanoparticles can cause either protective effect, including neuroprotection and anti-inflammatory responses benefiting the neurons and microglia, or degenerative effects, including neurotoxicity and pro-inflammatory reactions, which result in neuronal degeneration and microglial inflammation. Created in BioRender. Sharma, S. (2025) https://BioRender.com/9jitye1
